Pathway figure: Canonical and non‐canonical Wnt signaling pathway
Paper: Gallbladder cholangiocyte organoids. Ankita Dutta, et al. Biol Cell. 2025 Feb 13;117(2). PMC11823593, F2
Automatic matches of the figure's words to Homo sapiens gene names (unchecked): LRP5, LRP6, RNF43, ZNRF3, RSPO1, LGR5, LGR6, LGR4, APC, CTNNB1, DKK1, RYK, DAAM1, RHOA, RHO, JUN

Caption: Overview of the canonical and non‐canonical Wnt signaling pathway. In the canonical Wnt pathway; binding of WNT ligand to Frizzled and LRP5/6 receptors phosphorylates Dishevelled. This inhibits GSK‐3 kinase activity and prevents destruction complex (APC‐Axin‐GSK3‐CK1α) formation. This stabilizes β‐catenin in the cytosol. Unphosphorylated β‐catenin translocates to the nucleus, where it acts as co‐transcription factor with TCF/LEF to promote transcription of effectors for self‐renewal. RSPO1 binds with ZNRF3/RNF43 and forms a complex with LGR4/5/6 and stabilizes Frizzled. Alternatively, exogenous addition of GSK‐3 inhibitor (CHIR99021) can activate the canonical Wnt pathway. DKK1 inhibits β‐catenin‐dependent Wnt signaling pathway by binding to the LRP5/6 receptor. Competitive binding of DKK1, facilitates WNT binding to Frizzled and activates the non‐canonical Wnt pathway through Ror/Ryk receptor complex. This activates RhoA‐ROCK and JNK pathway. They regulate the cytoskeleton remodelling and planar cell polarity, respectively (Corda & Sala, 2017). DKK, Dickkopf‐1; RSPO1, Rspondin 1; ZNRF3/RNF43, zing and ring finger 3/ ring finger 43; LGR5, leucine‐rich‐repeat‐containing G coupled receptors 4/5/6; TCF, T‐cell factor; LEF, lymphoid enhancer factor; ROR/RYK, retinoic acid‐related orphan receptors/receptor‐like tyrosine kinase; JNK, Jun N‐terminal kinase; RhoA, RAS homolog gene‐family member A; ROCK, Rho‐associated coiled‐coil containing protein kinase; APC, adenomatous polyposis coli; GSK, glycogen synthase kinase 3; LRP5/6, lipoprotein receptor‐related protein‐5/6 receptor; CK1α, Casein kinase. Created with BioRender.com
